MNXR165273: reaction in the MetaNetX namespace

Reaction: (2S)-2-methylbutanoyl-CoA (MNXM1364163) + 2,4-di(2-methyl)butanoyl-3-(6-methyl)heptanoyl-sucrose (MNXM818619) = CoA (MNXM727276) + 2,4-di(2-methyl)butanoyl-3-(6-methyl)heptanoyl-6-(2-methyl)butanoyl-sucrose (MNXM818625)
Mass and charge balanced.
Compounds:
- (2S)-2-methylbutanoyl-CoA (MNXM1364163; chebi:88166), C26H40N7O17P3S, charge -4, SMILES CC[C@H](C)C(=O)SCCNC(=O)CCNC(=O)[C@H](O)C(C)(C)COP(=O)([O-])OP(=O)([O-])OC[C@H]1O[C@@H](N2C=NC3=C2N=CN=C3N)[C@H](O)[C@@H]1OP(=O)([O-])[O-]
- 2,4-di(2-methyl)butanoyl-3-(6-methyl)heptanoyl-sucrose (MNXM818619; metacycM:CPD-20296), C30H52O14, charge 0, SMILES CCC(C)C(=O)O[C@H]1[C@@H](O[C@]2(CO)O[C@H](CO)[C@@H](O)[C@@H]2O)O[C@H](CO)[C@@H](OC(=O)C(C)CC)[C@@H]1OC(=O)CCCCC(C)C
- CoA (MNXM727276; chebi:57287), C21H32N7O16P3S, charge -4, SMILES CC(C)(COP(=O)([O-])OP(=O)([O-])OC[C@H]1O[C@@H](N2C=NC3=C2N=CN=C3N)[C@H](O)[C@@H]1OP(=O)([O-])[O-])[C@@H](O)C(=O)NCCC(=O)NCCS
- 2,4-di(2-methyl)butanoyl-3-(6-methyl)heptanoyl-6-(2-methyl)butanoyl-sucrose (MNXM818625; metacycM:CPD-20302), C35H60O15, charge 0, SMILES CCC(C)C(=O)O[C@H]1[C@@H](O[C@]2(CO)O[C@H](CO)[C@@H](O)[C@@H]2O)O[C@H](COC(=O)[C@@H](C)CC)[C@@H](OC(=O)C(C)CC)[C@@H]1OC(=O)CCCCC(C)C
EC numbers: 2.3.1

The same reaction in each source database:
- MetaCyc RXN18C3-114: 2,4-di(2-methyl)butanoyl-3-(6-methyl)heptanoyl-sucrose + (2S)-2-methylbutanoyl-CoA => 2,4-di(2-methyl)butanoyl-3-(6-methyl)heptanoyl-6-(2-methyl)butanoyl-sucrose + coenzyme A
